Secondary metabolite biosynthesis in Fusarium mangiferae (Mango malformation disease fungus)

Class: Secondary metabolite biosynthesis

Member: Reducing polyketide synthase 8, gene FMN1, UniProt A0A1L7U4V5, EC 2.3.1.-
  Cofactors: pantetheine 4'-phosphate
  Function: Reducing polyketide synthase; part of the gene cluster that mediates the biosynthesis of fusamarins, isocoumarin derivatives that show moderate cytotoxicity with IC(50) values between 1 and 50 uM (PubMed:36137261). The polyketide synthase FMN1 probably synthesizes two different polyketides, a tetra- and a pentaketide, containinga varying number of double bonds depending on the selective actions of the trans-enoyl reductase FMN2 (PubMed:36137261). Chain fusion will presumably be mediated by the KS domain before finally offloading is catalyzed by the alpha/beta hydrolase fold enzyme FMN3 (PubMed:36137261).
  Evidence for the pathway: experimental (PMID:36137261)
Member: Trans-enoyl reductase FMN2, gene FMN2, UniProt A0A1L7TY28, EC 1.-.-.-
  Function: Trans-enoyl reductase; part of the gene cluster that mediates the biosynthesis of fusamarins, isocoumarin derivatives that show moderate cytotoxicity with IC(50) values between 1 and 50 uM (PubMed:36137261). The polyketide synthase FMN1 probably synthesizes two different polyketides, a tetra- and a pentaketide, containinga varying number of double bonds depending on the selective actions of the trans-enoyl reductase FMN2 (PubMed:36137261). Chain fusion will presumably be mediated by the KS domain before finally offloading is catalyzed by the alpha/beta hydrolase fold enzyme FMN3 (PubMed:36137261).
  Evidence for the pathway: experimental (PMID:36137261)
Member: Polyketide transferase FMN3, gene FMN3, UniProt A0A1L7U5Y7, EC 2.3.-.-
  Function: Reducing polyketide synthase; part of the gene cluster that mediates the biosynthesis of fusamarins, isocoumarin derivatives that show moderate cytotoxicity with IC(50) values between 1 and 50 uM (PubMed:36137261). The polyketide synthase FMN1 probably synthesizes two different polyketides, a tetra- and a pentaketide, containinga varying number of double bonds depending on the selective actions of the trans-enoyl reductase FMN2 (PubMed:36137261). The polyketide transferase FMN3 is then responsible for the fusion of the two carbon chains to produce the furanone skeleton of fusamarins (PubMed:36137261).
  Evidence for the pathway: experimental (PMID:36137261)
Member: Highly reducing polyketide synthase 40, gene FPY1, UniProt A0A1L7U3D7, EC 2.3.1.-
  Cofactors: pantetheine 4'-phosphate
  Function: Highly reducing polyketide synthase; part of the gene cluster that mediates the biosynthesis of the gamma-pyrones fusapyrone (FPY) and deoxyfusapyrone (dFPY) (Ref.2). FPY is an undecaketide and thus likely synthesized by the polyketide synthase FPY1 from acetyl-CoA functioning as starter unit and the addition of 10 malonyl-CoA extender units by successive Claisen-condensations. Next to this, FPY shares some rare features: C-glycosylated 4-deoxyglucose at C-3, a gem-dimethyl group at C-13, and an alpha-beta to beta-gamma double bond shift at C-20. During FPY biosynthesis mono-C-methyl groups are transferred to the tetra-, penta-, hexa- and heptaketide, while two C-methyl groups are transferred to the nonaketide, suggesting that the CMet domain is programmed to selectively catalyze two successive C-alpha-methylation reactions of the nonaketide, while other alpha-carbons are non- or mono-methylated only. While the origin of the 4'-deoxyglucose moiety remains opaque, its transfer to C-3 is most likely mediated by the C-glycosyltransferase FPY2. Next to this, the hydroxyl group present at C-33 and discriminating between FPY and dFPY, is likely to be installed by the cytochrome P450 monooxygenase FPY7. No putative function can be predicted for the remaining genes FPY3-FPY6 (Probable).
  Evidence for the pathway: experimental
Member: UDP-glycosyltransferase FPY2, gene FPY2, UniProt A0A1L7U2E9, EC 2.4.1.-
  Location: Membrane; Single-pass membrane protein
  Function: UDP-glycosyltransferase; part of the gene cluster that mediates the biosynthesis of the gamma-pyrones fusapyrone (FPY) and deoxyfusapyrone (dFPY) (Ref.2). FPY is an undecaketide and thus likely synthesized by the polyketide synthase FPY1 from acetyl-CoA functioning as starter unit and the addition of 10 malonyl-CoA extender units by successive Claisen-condensations. Next to this, FPY shares some rare features: C-glycosylated 4-deoxyglucose at C-3, a gem-dimethyl group at C-13, and an alpha-beta to beta-gamma double bond shift at C-20. During FPY biosynthesis mono-C-methyl groups are transferred to the tetra-, penta-, hexa- and heptaketide, while two C-methyl groups are transferred to the nonaketide, suggesting that the CMet domain is programmed to selectively catalyze two successive C-alpha-methylation reactions of the nonaketide, while other alpha-carbons are non- or mono-methylated only. While the origin of the 4'-deoxyglucose moiety remains opaque, its transfer to C-3 is most likely mediated by the C-glycosyltransferase FPY2. Next to this, the hydroxyl group present at C-33 and discriminating between FPY and dFPY, is likely to be installed by the cytochrome P450 monooxygenase FPY7. No putative function can be predicted for the remaining genes FPY3-FPY6 (Probable).
  Evidence for the pathway: curator inference
Member: Esterase FPY3, gene FPY3, UniProt A0A1L7TZY0, EC 3.1.2.-
  Function: Esterase; part of the gene cluster that mediates the biosynthesis of the gamma-pyrones fusapyrone (FPY) and deoxyfusapyrone (dFPY) (Ref.2). FPY is an undecaketide and thus likely synthesized by the polyketide synthase FPY1 from acetyl-CoA functioning as starter unit and the addition of 10 malonyl-CoA extender units by successive Claisen-condensations. Next to this, FPY shares some rare features: C-glycosylated 4-deoxyglucose at C-3, a gem-dimethyl group at C-13, and an alpha-beta to beta-gamma double bond shift at C-20. During FPY biosynthesis mono-C-methyl groups are transferred to the tetra-, penta-, hexa- and heptaketide, while two C-methyl groups are transferred to the nonaketide, suggesting that the CMet domain is programmed to selectively catalyze two successive C-alpha-methylation reactions of the nonaketide, while other alpha-carbons are non- or mono-methylated only. While the origin of the 4'-deoxyglucose moiety remains opaque, its transfer to C-3 is most likely mediated by the C-glycosyltransferase FPY2. Next to this, the hydroxyl group present at C-33 and discriminating between FPY and dFPY, is likely to be installed by the cytochrome P450 monooxygenase FPY7. No putative function can be predicted for the remaining genes FPY3-FPY6 (Probable).
  Evidence for the pathway: curator inference
Member: FAD-dependent monooxygenase FPY4, gene FPY4, UniProt A0A1L7TV57, EC 1.14.13.-
  Cofactors: FAD
  Function: FAD-dependent monooxygenase; part of the gene cluster that mediates the biosynthesis of the gamma-pyrones fusapyrone (FPY) and deoxyfusapyrone (dFPY) (Ref.2). FPY is an undecaketide and thus likely synthesized by the polyketide synthase FPY1 from acetyl-CoA functioning as starter unit and the addition of 10 malonyl-CoA extender units by successive Claisen-condensations. Next to this, FPY shares some rare features: C-glycosylated 4-deoxyglucose at C-3, a gem-dimethyl group at C-13, and an alpha-beta to beta-gamma double bond shift at C-20. During FPY biosynthesis mono-C-methyl groups are transferred to the tetra-, penta-, hexa- and heptaketide, while two C-methyl groups are transferred to the nonaketide, suggesting that the CMet domain is programmed to selectively catalyze two successive C-alpha-methylation reactions of the nonaketide, while other alpha-carbons are non- or mono-methylated only. While the origin of the 4'-deoxyglucose moiety remains opaque, its transfer to C-3 is most likely mediated by the C-glycosyltransferase FPY2. Next to this, the hydroxyl group present at C-33 and discriminating between FPY and dFPY, is likely to be installed by the cytochrome P450 monooxygenase FPY7. No putative function can be predicted for the remaining genes FPY3-FPY6 (Probable).
  Evidence for the pathway: curator inference
Member: MFS-type transporter FPY5, gene FPY5, UniProt A0A1L7TV54
  Location: Membrane; Multi-pass membrane protein
  Function: MFS-type transporter; part of the gene cluster that mediates the biosynthesis of the gamma-pyrones fusapyrone (FPY) and deoxyfusapyrone (dFPY).
  Evidence for the pathway: curator inference
Member: Dehydrogenase FPY6, gene FPY6, UniProt A0A1L7U5T4, EC 1.1.1.-
  Function: Dehydrogenase; part of the gene cluster that mediates the biosynthesis of the gamma-pyrones fusapyrone (FPY) and deoxyfusapyrone (dFPY) (Ref.2). FPY is an undecaketide and thus likely synthesized by the polyketide synthase FPY1 from acetyl-CoA functioning as starter unit and the addition of 10 malonyl-CoA extender units by successive Claisen-condensations. Next to this, FPY shares some rare features: C-glycosylated 4-deoxyglucose at C-3, a gem-dimethyl group at C-13, and an alpha-beta to beta-gamma double bond shift at C-20. During FPY biosynthesis mono-C-methyl groups are transferred to the tetra-, penta-, hexa- and heptaketide, while two C-methyl groups are transferred to the nonaketide, suggesting that the CMet domain is programmed to selectively catalyze two successive C-alpha-methylation reactions of the nonaketide, while other alpha-carbons are non- or mono-methylated only. While the origin of the 4'-deoxyglucose moiety remains opaque, its transfer to C-3 is most likely mediated by the C-glycosyltransferase FPY2. Next to this, the hydroxyl group present at C-33 and discriminating between FPY and dFPY, is likely to be installed by the cytochrome P450 monooxygenase FPY7. No putative function can be predicted for the remaining genes FPY3-FPY6 (Probable).
  Evidence for the pathway: curator inference
Member: Cytochrome P450 monooxygenase FPY7, gene FPY7, UniProt A0A1L7TV75, EC 1.-.-.-
  Cofactors: heme
  Location: Membrane; Single-pass membrane protein
  Function: Cytochrome P450 monooxygenase; part of the gene cluster that mediates the biosynthesis of the gamma-pyrones fusapyrone (FPY) and deoxyfusapyrone (dFPY) (Ref.2). FPY is an undecaketide and thus likely synthesized by the polyketide synthase FPY1 from acetyl-CoA functioning as starter unit and the addition of 10 malonyl-CoA extender units by successive Claisen-condensations. Next to this, FPY shares some rare features: C-glycosylated 4-deoxyglucose at C-3, a gem-dimethyl group at C-13, and an alpha-beta to beta-gamma double bond shift at C-20. During FPY biosynthesis mono-C-methyl groups are transferred to the tetra-, penta-, hexa- and heptaketide, while two C-methyl groups are transferred to the nonaketide, suggesting that the CMet domain is programmed to selectively catalyze two successive C-alpha-methylation reactions of the nonaketide, while other alpha-carbons are non- or mono-methylated only. While the origin of the 4'-deoxyglucose moiety remains opaque, its transfer to C-3 is most likely mediated by the C-glycosyltransferase FPY2. Next to this, the hydroxyl group present at C-33 and discriminating between FPY and dFPY, is likely to be installed by the cytochrome P450 monooxygenase FPY7. No putative function can be predicted for the remaining genes FPY3-FPY6 (Probable).
  Evidence for the pathway: curator inference
